TNFRSF6B: pathway-derived functional interactions
Reactome functional interaction network. Organism: Homo sapiens.

TNFRSF6B is acted on by [expression control] BCL3.
TNFRSF6B is functionally linked, without direction, to [same complex, same reaction] FASLG.
TNFRSF6B is functionally linked, without direction, to [same complex, shared input] TNFSF14, TNFSF15.